LRCH4 (leucine-rich repeats and calponin homology (CH) domain containing 4)
Signalling relations curated in SPIKE. Organism: Homo sapiens.

- Interacts with: RTN4 (IP) [PMID 16189514]; CA8 (IP) [PMID 16169070]; MDFI (IP) [PMID 16189514, 16713569]